Caption: Systemic analysis of metabolic changes in acute myocardial infarction pathogenesis. Each of the disturbed metabolites detected was searched in the KEGG database, and each KEGG pathway was scored according to the influence of the metabolic pathway (this map was generated from the KEGG reference map). Green boxes represent currently recognized enzymes in human beings.
Paper: Plasma Metabolic Profile Determination in Young ST-segment Elevation Myocardial Infarction Patients with Ischemia and Reperfusion: Ultra-performance Liquid Chromatography and Mass Spectrometry for Pathway Analysis. Lei Huang, et al. Chin Med J (Engl). 2016 May 5;129(9):1078-1086. PMC4852676, F5
Pathway figure: Systemic analysis of metabolic changes in acute myocardial infarction pathogenesis
